Pathway: Glycolipid metabolism
Organism: Mus musculus (Mouse)

Class: Glycolipid metabolism

Member: Pancreatic lipase-related protein 2, gene Pnliprp2, UniProt P17892, EC 3.1.1.26, 3.1.1.3
  a triacylglycerol + H2O => a diacylglycerol + a fatty acid + H(+) [RHEA:12044] PMID:21382969
  a 1,2-diacyl-3-O-(beta-D-galactosyl)-sn-glycerol + 2 H2O => 3-beta-D-galactosyl-sn-glycerol + 2 a fatty acid + 2 H(+) [RHEA:13189]
  1,2,3-tri-(9Z-octadecenoyl)-glycerol + H2O => di-(9Z)-octadecenoylglycerol + (9Z)-octadecenoate + H(+) [RHEA:38575] PMID:21382969
  di-(9Z)-octadecenoylglycerol + H2O => (9Z-octadecenoyl)-glycerol + (9Z)-octadecenoate + H(+) [RHEA:47868]
  (9Z-octadecenoyl)-glycerol + H2O => glycerol + (9Z)-octadecenoate + H(+) [RHEA:39955]
  1-(9Z-octadecenoyl)-glycerol + H2O => glycerol + (9Z)-octadecenoate + H(+) [RHEA:38487]
  1,2,3-tripropanoylglycerol + H2O => dipropanoylglycerol + propanoate + H(+) [RHEA:48024]
  1,2,3-tributanoylglycerol + H2O => dibutanoylglycerol + butanoate + H(+) [RHEA:40475] PMID:21382969
  1,2,3-trioctanoylglycerol + H2O => dioctanoylglycerol + octanoate + H(+) [RHEA:47864] PMID:21382969
  1,2-didecanoylglycerol + H2O => decanoylglycerol + decanoate + H(+) [RHEA:48596]
  long chain 1,2-diacyl-3-O-beta-D-galactosyl-sn-glycerol + H2O => long chain acyl-3-O-beta-D-galactosyl-sn-glycerol + a fatty acid + H(+) [RHEA:48700]
  1,2-dioctanoyl-3-O-beta-D-galactosyl-sn-glycerol + H2O => octanoyl-3-(beta-D-galactosyl)-sn-glycerol + octanoate + H(+) [RHEA:48696]
  1,2-didodecanoyl-3-beta-D-galactosyl-sn-glycerol + H2O => dodecanoyl-3-beta-D-galactosyl-sn-glycerol + dodecanoate + H(+) [RHEA:48540]
  1-beta-D-galactosyl-2,3-didodecanoyl-sn-glycerol + H2O => 1-beta-D-galactosyl-dodecanoyl-sn-glycerol + dodecanoate + H(+) [RHEA:48536]
  a 1,2-diacyl-3-O-[alpha-D-galactosyl-(1->6)-beta-D-galactosyl]-sn-glycerol + H2O => acyl-3-O-[alpha-D-galactosyl-(1->6)-beta-D-galactosyl]-sn-glycerol + a fatty acid + H(+) [RHEA:48372]
  long chain 1,2-diacyl-3-O-[alpha-D-galactosyl-(1->6)-beta-D-galactosyl]-sn-glycerol + H2O => long chain acyl-3-O-[alpha-D-galactosyl-(1->6)-beta-D-galactosyl]-sn-glycerol + a fatty acid + H(+) [RHEA:48708]
  1,2-dioctanoyl-3-O-[alpha-D-galactosyl-(1->6)-beta-D-galactosyl]-sn-glycerol + H2O => octanoyl-3-O-[alpha-D-galactosyl-(1->6)-beta-D-galactosyl]-sn-glycerol + octanoate + H(+) [RHEA:48692]
  1,2-didodecanoyl-3-O-[alpha-D-galactosyl-(1->6)-beta-D-galactosyl]-sn-glycerol + H2O => dodecanoyl-3-O-[alpha-D-galactosyl-(1->6)-beta-D-galactosyl]-sn-glycerol + dodecanoate + H(+) [RHEA:48516]
  a 1,2-diacyl-sn-glycero-3-phosphocholine + H2O => a monoacyl-sn-glycero-3-phosphocholine + a fatty acid + H(+) [RHEA:44664]
  Regulation: CLPS stimulates triacylglycerol lipase activity (PubMed:21382969, PubMed:2302735). Triacylglycerol lipase activity is not inhibited by increasing bile salt concentration (PubMed:21382969).
  Location: Secreted. Zymogen granule membrane; Peripheral membrane protein. Cell projection, neuron projection
  Function: Lipase that primarily hydrolyzes triglycerides and galactosylglycerides (PubMed:21382969, PubMed:9813028). In neonates, may play a major role in pancreatic digestion of dietary fats such as milk fat globules enriched in long-chain triglycerides (PubMed:9813028). Hydrolyzes short-, medium- and long-chain fatty acyls in triglycerides without apparent positional specificity (PubMed:21382969). Can completely deacylate triacylglycerols (By similarity). When the liver matures and bile salt synthesis increases, likely functions mainly as a galactolipase and monoacylglycerol lipase. Hydrolyzes monogalactosyldiglycerols (MGDG) and digalactosyldiacylglycerols (DGDG) present in a plant-based diet, releasing long-chain polyunsaturated fatty acids (By similarity). Hydrolyzes medium- and long-chain fatty acyls in galactolipids (By similarity). May act together with LIPF to hydrolyze partially digested triglycerides (By similarity). Hydrolyzes long-chain monoglycerides with high efficiency (By similarity). In cytotoxic T cells, contributes to perforin-dependent cell lysis, but is unlikely to mediate direct cytotoxicity (PubMed:19451396, PubMed:2302735, PubMed:9813028). Also has low phospholipase activity (By similarity). In neurons, required for the localization of the phospholipid 1-oleoyl-2-palmitoyl-PC (OPPC) to neurite tips through acyl chain remodeling of membrane phospholipids (By similarity). The resulting OPPC-rich lipid membrane domain recruits the t-SNARE protein STX4 by selectively interacting with the STX4 transmembrane domain and this promotes surface expression of the dopamine transporter SLC6A3/DAT at neurite tips by facilitating fusion of SLC6A3-containing transport vesicles with the plasma membrane (By similarity).
  Evidence for the pathway: by similarity
